Pathway: osmoregulated periplasmic glucan (OPG) biosynthesis
Organism: Escherichia coli O45:K1 (strain S88 / ExPEC)

Class: Glycan metabolism

Member: Phosphoglycerol transferase I, gene mdoB (ECS88_4980), UniProt B7MNB1, EC 2.7.8.20
  a phosphatidylglycerol + a membrane-derived-oligosaccharide D-glucose = a 1,2-diacyl-sn-glycerol + a membrane-derived-oligosaccharide 6-(glycerophospho)-D-glucose.
  Location: Cell inner membrane; Multi-pass membrane protein
  Function: Transfers a phosphoglycerol residue from phosphatidylglycerol to the membrane-bound nascent glucan backbones.
  Evidence for the pathway: by sequence model
Member: Glucans biosynthesis protein C, gene mdoC (ECS88_1059), UniProt B7MII7, EC 2.1.-.-
  Location: Cell membrane; Multi-pass membrane protein
  Function: Necessary for the succinyl substitution of periplasmic glucans. Could catalyze the transfer of succinyl residues from the cytoplasmic side of the membrane to the nascent glucan backbones on the periplasmic side of the membrane.
  Evidence for the pathway: by sequence model
Member: Glucans biosynthesis protein G, gene mdoG (ECS88_1062), UniProt B7MIJ0
  Location: Periplasm
  Function: Involved in the biosynthesis of osmoregulated periplasmic glucans (OPGs).
  Evidence for the pathway: by sequence model
